# Sulphiredoxin-peroxiredoxin complex

Organism: Homo sapiens
Source: CORUM
Purification: x-ray crystallography
Reference: PMID 18172504

Typical 2-Cys peroxiredoxins (Prxs) have an important role in regulating hydrogen peroxide-mediated cell signalling. In this process, Prxs can become inactivated through the hyperoxidation of an active site Cys residue to Cys sulphinic acid. The unique repair of this moiety by sulphiredoxin (Srx) restores peroxidase activity and terminates the signal.

Subunits (2):
- SRXN1 (sulfiredoxin 1): Sulfiredoxin-1; 2 copies
- PRDX1 (peroxiredoxin 1): Peroxiredoxin-1; 2 copies

Functions: ATP binding; cytoplasm; signal transduction
